rap1ab (ZFIN:ZDB-GENE-040426-2738)
GO-CAM causal activity model. Organism: Danio rerio.

Annotated activities:
- rap1ab acts causally upstream of or within convergent extension involved in gastrulation [genetic interaction: PMID 30018450]
- rap1ab acts causally upstream of or within embryonic cranial skeleton morphogenesis [genetic interaction: PMID 30018450]